Smlt0590 regulon
Stenotrophomonas maltophilia K279a, RegPrecise 3

Regulator family: GntR/MocR
Regulator locus tag: Smlt0590
Regulog: Smlt0590 - Xanthomonadales
Regulator type: Transcription factor
Size: 1 genes in 1 operons
Method: comparative genomics reconstruction; positions are relative to the first gene's start codon

Regulated operons:
- Smlt0590. Site: TCATGGGTACAGCA-(17)-CGATGGATACAGAT at -18 (score 9.6). Genes: Smlt0590: Transcriptional regulator, GntR family.
